acyl-CoA (9+3)-desaturase
Rhea reaction RHEA:25856

Enzyme classification: EC 1.14.19.6, acyl-CoA (9+3)-desaturase
Equation: (9Z)-octadecenoyl-CoA + 2 Fe(II)-[cytochrome b5] + O2 + 2 H(+) = (9Z,12Z)-octadecadienoyl-CoA + 2 Fe(III)-[cytochrome b5] + 2 H2O
Left side:
- (9Z)-octadecenoyl-CoA [oleoyl-CoA(4−)]: CHEBI:57387; formula C39H64N7O17P3S, charge -4; SMILES CCCCCCCC/C=C\CCCCCCCC(=O)SCCNC(=O)CCNC(=O)[C@H](O)C(C)(C)COP(=O)([O-])OP(=O)([O-])OC[C@H]1O[C@@H](n2cnc3c(N)ncnc32)[C@H](O)[C@@H]1OP(=O)([O-])[O-]
- O2 [dioxygen]: CHEBI:15379; formula O2, charge 0; SMILES O=O
- 2 x Fe(II)-[cytochrome b5]: GENERIC:10438; reactive part Fe(2+) (CHEBI:29033)
- 2 x H(+) [hydron]: CHEBI:15378; formula H, charge 1; SMILES [H+]
Right side:
- (9Z,12Z)-octadecadienoyl-CoA [linoleoyl-CoA(4−)]: CHEBI:57383; formula C39H62N7O17P3S, charge -4; SMILES CCCCC/C=C\C/C=C\CCCCCCCC(=O)SCCNC(=O)CCNC(=O)[C@H](O)C(C)(C)COP(=O)([O-])OP(=O)([O-])OC[C@H]1O[C@@H](n2cnc3c(N)ncnc32)[C@H](O)[C@@H]1OP(=O)([O-])[O-]
- 2 x Fe(III)-[cytochrome b5]: GENERIC:10439; reactive part Fe(3+) (CHEBI:29034)
- 2 x H2O [water]: CHEBI:15377; formula H2O, charge 0; SMILES O
Reaction SMILES (left to right): CCCCCCCC/C=C\CCCCCCCC(=O)SCCNC(=O)CCNC(=O)[C@H](O)C(C)(C)COP(=O)([O-])OP(=O)([O-])OC[C@H]1O[C@@H](N2C=NC3=C2N=CN=C3N)[C@H](O)[C@@H]1OP(=O)([O-])[O-].[Fe+2].[Fe+2].O=O.[H+].[H+]>>CCCCC/C=C\C/C=C\CCCCCCCC(=O)SCCNC(=O)CCNC(=O)[C@H](O)C(C)(C)COP(=O)([O-])OP(=O)([O-])OC[C@H]1O[C@@H](N2C=NC3=C2N=CN=C3N)[C@H](O)[C@@H]1OP(=O)([O-])[O-].[Fe+3].[Fe+3].[H]O[H].[H]O[H]
Status: approved, chemically balanced.
Gene Ontology function: GO:0102985 acyl-CoA (9+3)-desaturase activity
Cross-references: MetaCyc RXN-9601; KEGG R11043
Specific form of: (9Z)-octadecenoyl-CoA + AH2 + O2 = (9Z,12Z)-octadecadienoyl-CoA + A + 2 H2O (RHEA:36863)

Enzymes curated in Swiss-Prot (7 proteins, 7 organisms):
- Acheta domesticus (House cricket): D12Des, Acyl-CoA Delta12-desaturase (B7SB91; physiological direction left-to-right; experimental; PMID:21300802, PMID:19133076)
- Arabidopsis thaliana (Mouse-ear cress): FAD2, Delta(12)-fatty-acid desaturase (P46313; experimental; PMID:8685264)
- Caenorhabditis elegans: fat-2, Delta(12) fatty acid desaturase fat-2 (G5EGA5; physiological direction left-to-right; experimental; PMID:10775428, PMID:11972048, PMID:22041902, PMID:26806391)
- Mortierella alpina (Oleaginous fungus) (Mortierella renispora): Delta(12) fatty acid desaturase (Q9Y8H5; experimental; PMID:10215899, PMID:10478922)
- Tribolium castaneum (Red flour beetle): D12Des, Acyl-CoA Delta-12 desaturase (B7SB92; physiological direction left-to-right; experimental; PMID:21300802, PMID:19133076)
- Vernicia fordii (Tung oil tree) (Aleurites fordii): FAD2, Delta(12)-fatty-acid desaturase FAD2 (Q8GZC3; experimental; PMID:12481086)
- Mortierella isabellina (Filamentous fungus) (Umbelopsis isabellina): Delta(12) fatty acid desaturase (P59668; by similarity)

Literature: PMID:15560373, PMID:10478922, PMID:10215899, PMID:8685264, PMID:19133076, PMID:9829122, PMID:12481086, PMID:2118597, PMID:8900454, PMID:2248971
